Organism: Pyrococcus horikoshii (strain ATCC 700860 / DSM 12428 / JCM 9974 / NBRC 100139 / OT-3)

Sub-pathway: S-adenosylmethioninamine from S-adenosyl-L-methionine
Step 1 of 1: S-adenosylmethionine decarboxylase proenzyme, gene speH (PH1992), UniProt O57711, EC 4.1.1.50
  S-adenosyl-L-methionine + H(+) = S-adenosyl 3-(methylsulfanyl)propylamine + CO2 [RHEA:15981]
  Cofactors: pyruvate
  Function: Catalyzes the decarboxylation of S-adenosylmethionine to S-adenosylmethioninamine (dcAdoMet), the propylamine donor required for the synthesis of the polyamines spermine and spermidine from the diamine putrescine.
  Evidence for the pathway: by sequence model

Pathway: S-adenosylmethioninamine biosynthesis (amine and polyamine biosynthesis) in Pyrococcus horikoshii (strain ATCC 700860 / DSM 12428 / JCM 9974 / NBRC 100139 / OT-3).
